HcpR regulon
Desulfomicrobium baculatum DSM 4028, RegPrecise 3

Biological process: Nitrosative stress response
Effector: Nitric oxide
Regulator family: CRP
Regulator locus tag: Dbac_2118
Regulog: HcpR - Desulfovibrionales
Regulator type: Transcription factor
Size: 5 genes in 4 operons
Method: comparative genomics reconstruction; positions are relative to the first gene's start codon

Regulated operons:
- Dbac_1379-Dbac_1378. Site: TTTTGACCTAGGTCAAGG at -52 (score 6.1). Genes: Dbac_1379: nitrite and sulphite reductase 4Fe-4S region; Dbac_1378: 4Fe-4S ferredoxin iron-sulfur binding domain protein.
- frdX. Site: TTTTGACATGGCTCAAAG at -74 (score 5.4). Genes: frdX (Dbac_1823): 4Fe-4S ferredoxin iron-sulfur binding domain protein.
- hcp. Site: TTTTGATCTGCGTCAAAG at -94 (score 5.6). Genes: hcp (Dbac_0596): Hydroxylamine reductase (EC 1.7.-.-).
- hcp. Site: TTTTGATCCAGCTCAAAG at -82 (score 5.5). Genes: hcp (Dbac_2941): Hydroxylamine reductase (EC 1.7.-.-).
